Relations of Homo sapiens GNB5 in Comparative Toxicogenomics Database, through Pathway Commons
This database curates links between chemicals and genes. Its gene-to-gene pairs are inferred by rule, often only because both genes are linked to the same chemical, so the cited papers may not show a direct effect.

GNB5 has its expression controlled by NOG [PMID 27188386].
GNB5 is affected by Copper [PMID 30911355]; N(6)-dimethylallyladenine [PMID 16129123]; all-trans-retinoic acid [PMID 33167477]; atrazine [PMID 18585445]; benzo[a]pyrene [PMID 27901495]; bisphenol A [PMID 31601247]; cadmium atom [PMID 35301059]; carbamazepine [PMID 24752500]; chelator [PMID 30911355]; cisplatin [PMID 27594783]; cobalt dichloride [PMID 19376846]; diclofenac [PMID 24752500]; dorsomorphin [PMID 27188386]; fulvestrant [PMID 31601247]; hydrogen peroxide [PMID 18951874]; methyl methanesulfonate [PMID 23649840]; paracetamol [PMID 22230336, 33387578]; rotenone [PMID 33512557]; sunitinib [PMID 31533062]; tert-butyl hydroperoxide [PMID 15336504]; trichostatin A [PMID 26272509, 27188386]; valproic acid [PMID 23179753, 25979313, 27188386, 29154799].
GNB5 is in a complex with GNG2 [PMID 25733868].